Non-coding RNA Metabolism

Organism: Homo sapiens
Source: Reactome R-HSA-194441; GO: RNA metabolic process (GO:0016070)

The term non-coding is commonly employed for RNA that does not encode a protein, but this does not mean that such RNAs do not contain information nor have function. There is considerable evidence that the majority of mammalian and other complex organism's genomes is transcribed into non-coding RNAs, many of which are alternatively spliced and/or processed into smaller products. Around 98% of all transcriptional output in humans is non-coding RNA. RNA-mediated gene regulation is widespread in higher eukaryotes and complex genetic phenomena like RNA interference are mediated by such RNAs. These non-coding RNAs are a growing list and include rRNAs, tRNAs, snRNAs, snoRNAs siRNAs, 7SL RNA, 7SK RNA, the RNA component of RNase P RNA, the RNA component of RNase MRP, and the RNA component of telomerase.

Part of: Metabolism of RNA
Contains the pathways:
- snRNP Assembly

Participating genes (sub-pathways included) (58): AAAS, CLNS1A, DDX20, GEMIN2, GEMIN4, GEMIN5, GEMIN6, GEMIN7, GEMIN8, NCBP1, NCBP2, NDC1, NUP107, NUP133, NUP153, NUP155, NUP160, NUP188, NUP205, NUP210, NUP214, NUP35, NUP37, NUP42, NUP43, NUP50, NUP54, NUP58, NUP62, NUP85, NUP88, NUP93, NUP98, PHAX, POM121, POM121C, PRMT5, RAE1, RANBP2, SEC13, SEH1L, SMN1, SNRPB, SNRPD1, SNRPD2, SNRPD3, SNRPE, SNRPF, SNRPG, SNUPN, TGS1, TPR, V00590, WDR77, X04293, X59360, X59361, X59362
Severe acute respiratory syndrome coronavirus 2 genes: rep